A human signalling or metabolic network element (an asterisk marks a variant)

## Definition
Tyr+BH4 -- TH -> L-Dopa -- DDC -> Dopamine -- MAO -> DOPAL

## Steps
(1) Tyr+BH4 (L-Tyrosine+Tetrahydrobiopterin) is converted or moved to L-Dopa (3, 4-Dihydroxy-L-phenylalanine) by TH.
(2) L-Dopa is converted or moved to Dopamine by DDC.
(3) Dopamine is converted or moved to DOPAL (3, 4-Dihydroxyphenylacetaldehyde) by MAO (MAOA, MAOB).

## Metabolites
  L-Tyrosine (C00082)
  Tetrahydrobiopterin (C00272)
  3,4-Dihydroxy-L-phenylalanine (C00355)
  Dopamine (C03758)
  3,4-Dihydroxyphenylacetaldehyde (C04043)

## Genes
  TH; tyrosine hydroxylase (GeneID 7054)
  DDC; dopa decarboxylase (GeneID 1644)
  MAOA; monoamine oxidase A (GeneID 4128)
  MAOB; monoamine oxidase B (GeneID 4129)

This network is Dopamine metabolism.
KEGG network element N01530, Homo sapiens
Type: Reference

## Network maps
  Dopamine and serotonin metabolism (nt06028)
  Neuroactive ligand signaling (nt06544)
  Parkinson disease (nt06463)

## Pathways
  Tyrosine metabolism (hsa00350)
  Dopaminergic synapse (hsa04728)

## References
  Segura-Aguilar J et al. Protective and toxic roles of dopamine in Parkinson's disease. J Neurochem 129:898-915 (2014) doi:10.1111/jnc.12686
  Jones DR et al. Targeting heat shock proteins to modulate alpha-synuclein toxicity. Ther Adv Neurol Disord 7:33-51 (2014) doi:10.1177/1756285613493469
  Burbulla LF and Krainc D. The role of dopamine in the pathogenesis of GBA1-linked Parkinson's disease. Neurobiol Dis 132:104545 (2019) doi:10.1016/j.nbd.2019.104545
  Segura-Aguilar J. On the role of endogenous neurotoxins and neuroprotection in Parkinson's disease. Neural Regen Res 12:897-901 (2017) doi:10.4103/1673-5374.208560
